# protein prenyltransferase alpha subunit repeat containing protein 1
KEGG ortholog K14137
Symbol: PTAR1

Functional classification:
* KEGG Orthology (KO) > Brite Hierarchies > Protein families: metabolism > Prenyltransferases
* Prenyltransferases > Protein prenylation > Rab geranylgeranyltransferase

Genes in model organisms:
* Homo sapiens (human): PTAR1
* Mus musculus (house mouse): Ptar1
* Drosophila melanogaster (fruit fly): temp
* Arabidopsis thaliana (thale cress): AT1G10095
* Rattus norvegicus (rat): Ptar1
* Danio rerio (zebrafish): ptar1
* Oryza sativa japonica (Japanese rice): 4324142, 4324143
